voltage-dependent calcium channel gamma-7
KEGG ortholog K04872
Symbol: CACNG7

## Pathways
- MAPK signaling pathway (map04010)
- Cardiac muscle contraction (map04260)
- Adrenergic signaling in cardiomyocytes (map04261)
- Oxytocin signaling pathway (map04921)
- Hypertrophic cardiomyopathy (map05410)
- Arrhythmogenic right ventricular cardiomyopathy (map05412)
- Dilated cardiomyopathy (map05414)

## Functional classification
- KEGG Orthology (KO) > Brite Hierarchies > Protein families: signaling and cellular processes > Ion channels
- Ion channels > Voltage-gated cation channels > Calcium channel, voltage-gated (Cav)

## Genes in model organisms
- Homo sapiens (human): CACNG7
- Mus musculus (house mouse): Cacng7
- Rattus norvegicus (rat): Cacng7
- Danio rerio (zebrafish): cacng7b, cacng7a

## Cross-references
- GO: 0005245
- TC: 8.A.16.2.5

## References
- Moss FJ et al. The novel product of a five-exon stargazin-related gene abolishes Ca(V)2.2 calcium channel expression. EMBO J 21:1514-23 (2002) doi:10.1093/emboj/21.7.1514
